Steroid biosynthesis in Pseudomonas putida
Subsystem of Taffi2014 - Extension of metabolic reconstruction of Pseudomonas putida KT2440 with aerobic pathway of PCBs degradation (BioModels MODEL1407250000), a genome-scale metabolic model of Pseudomonas putida. It holds 10 reactions and 9 genes.

- Glyceraldehyde 3-phosphate + H+ + Pyruvate => CO2 + 1-deoxy-D-xylulose 5-phosphate in the cytoplasm. 1-deoxy-D-xylulose 5-phosphate synthase (EC 2.2.1.7), encoded by PP_0527. PMID 11034300.
- 1-deoxy-D-xylulose 5-phosphate + H+ + NADPH => 2-C-methyl-D-erythritol 4-phosphate + NADP+ in the cytoplasm. 1-deoxy-D-xylulose reductoisomerase (EC 1.1.1.267), encoded by PP_1597. PMID 11034300.
- 2-C-methyl-D-erythritol 4-phosphate + CTP + H+ => 4-(cytidine 5'-diphospho)-2-C-methyl-D-erythritol + Diphosphate in the cytoplasm. 2-C-methyl-D-erythritol 4-phosphate cytidylyltransferase (EC 2.7.7.60), encoded by PP_1614. PMID 12534463.
- 4-(cytidine 5'-diphospho)-2-C-methyl-D-erythritol + ATP => 2-phospho-4-(cytidine 5'-diphospho)-2-C-methyl-D-erythritol + ADP + H+ in the cytoplasm. 4-(cytidine 5'-diphospho)-2-C-methyl-D-erythritol kinase (EC 2.7.1.148), encoded by PP_0723. PMID 12534463.
- 2-phospho-4-(cytidine 5'-diphospho)-2-C-methyl-D-erythritol => 2-C-methyl-D-erythritol 2,4-cyclodiphosphate + CMP in the cytoplasm. 2-C-methyl-D-erythritol 2,4-cyclodiphosphate synthase (EC 4.6.1.12), encoded by PP_1618. PMID 12534463.
- 2-C-methyl-D-erythritol 2,4-cyclodiphosphate + H+ => 1-hydroxy-2-methyl-2-(E)-butenyl 4-diphosphate + H2O in the cytoplasm. 2C-methyl-D-erythritol 2,4 cyclodiphosphate dehydratase, encoded by PP_0853. PMID 12534463.
- 1-hydroxy-2-methyl-2-(E)-butenyl 4-diphosphate + H+ + NADH => H2O + Isopentenyl diphosphate + NAD+ in the cytoplasm. 1-hydroxy-2-methyl-2-(E)-butenyl 4-diphosphate reductase (ipdp) (EC 1.17.1.2), encoded by PP_0606. PMID 12534463.
- Dimethylallyl diphosphate + Isopentenyl diphosphate => Geranyl diphosphate + Diphosphate in the cytoplasm. dimethylallyltranstransferase (EC 2.5.1.1), encoded by PP_0528. PMID 12534463.
- Geranyl diphosphate + Isopentenyl diphosphate => Farnesyl diphosphate + Diphosphate in the cytoplasm. geranyltranstransferase (EC 2.5.1.10), encoded by PP_0528. PMID 12534463.
- Isopentenyl diphosphate <=> Dimethylallyl diphosphate in the cytoplasm. isopentenyl-diphosphate D-isomerase (EC 5.3.3.2), encoded by PP_0565. PMID 12534463.